Lysine degradation
Source: KEGG, through Pathway Commons. Organism: Homo sapiens.
Linked maps: Biotin metabolism; Lysine biosynthesis; Penicillin and cephalosporin biosynthesis
The pairs below are inferred automatically from reactions and complexes. Any citations are for those, not for the pair itself.

Relations between its molecules:
- AASS catalyses a step that precedes the step catalysed by ALDH7A1 [PMID 235294, 1169916, 6434529, 10775527, 16491085, 19885858]; BBOX1, PLOD1, PLOD2, PLOD3, TMLHE.
- ALDH3A2 catalyses a step that precedes the step catalysed by BBOX1, PLOD1, PLOD2, PLOD3, TMLHE.
- ALDH7A1 catalyses a step that precedes the step catalysed by AASS.
- ALDH9A1 catalyses a step that precedes the step catalysed by BBOX1 [PMID 2925663, 6497835, 8645224, 8786138, 9753662, 10702312 and 2 more].
- Each of PLOD1, PLOD2 catalyses a step that precedes the step catalysed by PLOD3.
- Each of S-Adenosyl-L-methionine, Protein N6,N6-dimethyl-L-lysine, Protein N6-methyl-L-lysine is consumed under control of KMT5B.
- Each of Procollagen 5-(D-galactosyl)-L-lysine, UDP-D-galactose, UDP, procollagen 5-hydroxy-L-lysine is consumed under control of PLOD3.
- N6,N6,N6-Trimethyl-L-lysine is consumed under control of TMLHE.
- L-Pipecolate is consumed under control of PIPOX.
- acetoacetyl-CoA is consumed under control of EHHADH, HADH, HSD17B10, TUBA8.
- (S)-3-hydroxybutanoyl-CoA is consumed under control of EHHADH, HSD17B10, TUBA8; HADH [PMID 8687463, 10231530].
- L-glutamic acid is consumed under control of AASS.
- L-saccharopine is consumed under control of AASS [PMID 6434529, 10775527].
- L-allysine is consumed under control of AASS; ALDH7A1 [PMID 2160277].
- 4-trimethylammoniobutanal is consumed under control of ALDH3A2; ALDH9A1 [PMID 2925663, 8645224, 8786138, 10702312, 30914451].
- 4-(trimethylammonio)butanoic acid is consumed under control of BBOX1.
- Peptidyl-L-lysine is consumed under control of KMT5B, PLOD1, PLOD2, PLOD3.
- 2-oxoglutaric acid is consumed under control of BBOX1, PLOD1, PLOD2, PLOD3, TMLHE.
- S-Adenosyl-L-methionine is used to produce Protein N6,N6,N6-trimethyl-L-lysine, Protein N6,N6-dimethyl-L-lysine, Protein N6-methyl-L-lysine, S-adenosyl-L-homocysteine.
- Each of Procollagen 5-(D-galactosyl)-L-lysine, UDP is used to produce UDP-D-galactose, procollagen 5-hydroxy-L-lysine.
- Protein N6,N6-dimethyl-L-lysine is used to produce Protein N6,N6,N6-trimethyl-L-lysine, S-adenosyl-L-homocysteine [PMID 14765126].
- N6,N6,N6-Trimethyl-L-lysine is used to produce 3-hydroxy-N(6),N(6),N(6)-trimethyl-L-lysine, succinic acid.
- Each of UDP-D-galactose, procollagen 5-hydroxy-L-lysine is used to produce Procollagen 5-(D-galactosyl)-L-lysine, UDP.
- L-Pipecolate is used to produce (S)-1-piperideine-6-carboxylate, C00450, hydrogen peroxide.
- acetoacetyl-CoA is used to produce (S)-3-hydroxybutanoyl-CoA.
- (S)-3-hydroxybutanoyl-CoA is used to produce acetoacetyl-CoA.
- L-glutamic acid is used to produce L-saccharopine.
- L-saccharopine is used to produce L-allysine, L-glutamic acid.
- L-allysine is used to produce L-2-Aminoadipate, L-saccharopine.
- 4-trimethylammoniobutanal is used to produce 4-(trimethylammonio)butanoic acid.
- 4-(trimethylammonio)butanoic acid is used to produce carnitinium, succinic acid.
- Peptidyl-L-lysine is used to produce Protein N6-methyl-L-lysine, procollagen 5-hydroxy-L-lysine, succinic acid; S-adenosyl-L-homocysteine [PMID 14765126].
- 2-oxoglutaric acid is used to produce 3-hydroxy-N(6),N(6),N(6)-trimethyl-L-lysine, carnitinium, procollagen 5-hydroxy-L-lysine, succinic acid.
- Protein N6-methyl-L-lysine is used to produce Protein N6,N6-dimethyl-L-lysine, S-adenosyl-L-homocysteine.
- AASS controls production of L-allysine, L-glutamic acid; L-saccharopine [PMID 6434529, 10775527].
- Each of ALDH3A2, ALDH9A1 controls production of 4-(trimethylammonio)butanoic acid.
- ALDH7A1 controls production of L-2-Aminoadipate.
- BBOX1 controls production of carnitinium, succinic acid.
- Each of EHHADH, HADH, HSD17B10, TUBA8 controls production of (S)-3-hydroxybutanoyl-CoA, acetoacetyl-CoA.
- KMT5B controls production of Protein N6,N6,N6-trimethyl-L-lysine, Protein N6,N6-dimethyl-L-lysine, Protein N6-methyl-L-lysine, S-adenosyl-L-homocysteine.
- PIPOX controls production of (S)-1-piperideine-6-carboxylate, C00450; hydrogen peroxide [PMID 10642506, 10772957, 24043460].
- Each of PLOD1, PLOD2 controls production of procollagen 5-hydroxy-L-lysine, succinic acid.
- PLOD3 controls production of Procollagen 5-(D-galactosyl)-L-lysine, UDP, UDP-D-galactose, procollagen 5-hydroxy-L-lysine, succinic acid.
- TMLHE controls production of succinic acid; 3-hydroxy-N(6),N(6),N(6)-trimethyl-L-lysine [PMID 627563, 11431483, 11802770].
- S-Adenosyl-L-methionine reacts with Peptidyl-L-lysine, Protein N6,N6-dimethyl-L-lysine, Protein N6-methyl-L-lysine.
- Procollagen 5-(D-galactosyl)-L-lysine reacts with UDP.
- Each of N6,N6,N6-Trimethyl-L-lysine, 4-(trimethylammonio)butanoic acid, Peptidyl-L-lysine reacts with 2-oxoglutaric acid.
- UDP-D-galactose reacts with procollagen 5-hydroxy-L-lysine.
- L-glutamic acid reacts with L-allysine.

Genes (15): AASS, ALDH3A2, ALDH7A1, ALDH9A1, BBOX1, EHHADH, HADH, HSD17B10, KMT5B, PIPOX, PLOD1, PLOD2, PLOD3, TMLHE, TUBA8
Small molecules (27): (S)-1-piperideine-6-carboxylate; (S)-3-hydroxybutanoyl-CoA; 2-oxoglutaric acid; 3-hydroxy-N(6),N(6),N(6)-trimethyl-L-lysine; 4-(trimethylammonio)butanoic acid; 4-trimethylammoniobutanal; C00450; L-2-Aminoadipate; L-Pipecolate; L-allysine; L-glutamic acid; L-saccharopine; N6,N6,N6-Trimethyl-L-lysine; Peptidyl-L-lysine; Procollagen 5-(D-galactosyl)-L-lysine; Protein N6,N6,N6-trimethyl-L-lysine; Protein N6,N6-dimethyl-L-lysine; Protein N6-methyl-L-lysine; S-Adenosyl-L-methionine; S-adenosyl-L-homocysteine; UDP; UDP-D-galactose; acetoacetyl-CoA; carnitinium; hydrogen peroxide; procollagen 5-hydroxy-L-lysine; succinic acid